Drug: Erlizumab (USAN/INN)
KEGG drug D04045

[Properties]
  Type: Monoclonal antibody

[Efficacy]
  Immunosuppressant, Anti-CD18 antibody

[Targets]
  ITGB2/ITGAL

[Pathways of the targets]
  Cell adhesion molecule (CAM) interaction (hsa04514)
  Natural killer cell mediated cytotoxicity (hsa04650)
  Leukocyte transendothelial migration (hsa04670)

[Classification]
  Target-based classification of drugs > Cell surface molecules and ligands > Cell adhesion molecules: other families > Integrins > ITGB2/ITGAL

[Comment]
  Adjunctive treatment to reperfusion therapy in acute myocardial infarction or other types of reperfusion therapy

[Cross-references]
  CAS: 211323-03-4
  PubChem: 47206008
